# sumatriptan
Type: chemical
Organism: Homo sapiens
Identifier: CHEBI:10650

Targets:
sumatriptan (chemical) up-regulates the activity of HTR1D by chemical activation. PMID 10193663